Y-box-binding protein 1
KEGG ortholog K09276
Symbol: YBX1, NSEP1

## Functional classification
* KEGG Orthology (KO) > Brite Hierarchies > Protein families: genetic information processing > Transcription factors
* KEGG Orthology (KO) > Brite Hierarchies > Protein families: genetic information processing > Messenger RNA biogenesis
* KEGG Orthology (KO) > Brite Hierarchies > Protein families: genetic information processing > Spliceosome
* Transcription factors > Eukaryotic type > beta-Scaffold factors with minor groove contacts > Cold-shock domain factors, YB-1/DbpB-like
* Messenger RNA biogenesis > Eukaryotic type > mRNA surveillance and transport factors > Factors involved in mRNA localization > Other mRNA localization factors
* Messenger RNA biogenesis > Eukaryotic type > mRNA surveillance and transport factors > mRNA cycle factors > Common to processing body (P body) and stress granule
* Spliceosome > Common components > Common spliceosomal components > General mRNP proteins

## Genes in model organisms
* Homo sapiens (human): YBX1
* Mus musculus (house mouse): Ybx1
* Drosophila melanogaster (fruit fly): yps
* Caenorhabditis elegans (nematode): cey-2, cey-3, cey-4
* Rattus norvegicus (rat): Ybx1l1, Ybx1
* Danio rerio (zebrafish): ybx1

## References
* Frye BC et al. Y-box protein-1 is actively secreted through a non-classical pathway and acts as an extracellular mitogen. EMBO Rep 10:783-9 (2009) doi:10.1038/embor.2009.81
* Weidensdorfer D et al. Control of c-myc mRNA stability by IGF2BP1-associated cytoplasmic RNPs. RNA 15:104-15 (2009) doi:10.1261/rna.1175909
